# EPS I polysaccharide export inner membrane protein EpsF
KEGG ortholog K16713
Symbol: epsF

[Pathways]
Two-component system (map02020)

[Functional classification]
KEGG Orthology (KO) > Brite Hierarchies > Protein families: signaling and cellular processes > Transporters
Transporters > Other transporters > Electrochemical potential-driven transporters

[References]
Huang J and Schell M. Molecular characterization of the eps gene cluster of Pseudomonas solanacearum and its transcriptional regulation at a single promoter. Mol Microbiol 16:977-89 (1995) PMID:7476194
